Candidate Homo sapiens genes, from OCR of the figure and alias matching: GPX1, TSC1, TSC2, RHEB

Caption: Synthesis, utilization, and regeneration of glutathione and regulation of mTORC1 activity. (A) Diagrammed is the pathway for the synthesis, utilization, and regeneration of reduced glutathione, which is needed to rid cells of superoxides (O2−) and H2O2. (B) mTORC1 activity is primarily mediated by the PI3K-Akt-TSC pathway. In this pathway, activation of PI3K leads to activation of Akt, which phosphorylates and inactivates the tuberous sclerosis complex (TSC1 and −2). This inhibits TSC's GTPase-activating protein (GAP) function, allowing the accumulation of Rheb-GTP, which activates mTORC1. In HCMV-infected cells, the activity of the TSC is inhibited by the viral protein UL38 (). This allows Rheb-GTP levels to be maintained for mTORC1 activation. The UL38-mediated inhibition of the TSC blocks the effects of stress signaling and activated AMPK, which normally activate the TSC. However, ROS inactivation of mTORC1 is TSC independent; it has been suggested that this is mediated in part by AMPK activation and direct phosphorylation of the raptor subunit of mTORC1, which is thought to be inhibitory ().
Paper: Human Cytomegalovirus Induces Multiple Means To Combat Reactive Oxygen Species. Carisa Tilton, et al. J Virol. 2011 Dec;85(23):12585-12593. PMC3209350, F1
Pathway figure: Synthesis, utilization, and regeneration of glutathione and regulation of mTORC1 activity
